Candidate Homo sapiens genes, from OCR of the figure and alias matching: AR, CD28, CD4

Caption: Therapeutic HPV vaccines. A number of therapeutic vaccines have been developed targeting HPV E6 and/or E7 antigen(s), including live vector-based vaccines, peptide/protein-based vaccines, nucleic acid-based vaccines and cell-based vaccines. These vaccines likely control HPV infection through cell-mediated immunity. Dendritic cells (DCs) prime naïve T cells through MHC:Antigen (Ag) complex with the help of costimulatory molecules (B7 on the DC and CD28 on the T cell). Antigens are processed and presented to CD4+ T cells via MHC class II pathway and presented to CD8+ T cells via MHC class I pathway. The primed effector T cells are subsequently HPV-antigen-specific T cells. Activated CD8+ T cells kill tumor cells by inducing apoptosis in the target cells. Induction of CD4+ T cell help can augment the CD8+ T cell immune response, supplementing tumor killing.
Paper: Perspectives for Preventive and Therapeutic HPV Vaccines. Ken Lin, et al. J Formos Med Assoc. ;109(1):4-24. PMC2908016, F2
Pathway figure: Therapeutic HPV vaccines
